Pathway: L-valine biosynthesis
Organism: Brucella abortus (strain 2308)

Class: Amino-acid biosynthesis

Sub-pathway: L-valine from pyruvate
Step 2 of 4: Ketol-acid reductoisomerase (NADP(+)), gene ilvC (BAB1_1399), UniProt Q2YQN2, EC 1.1.1.86
  (2R)-2,3-dihydroxy-3-methylbutanoate + NADP(+) = (2S)-2-acetolactate + NADPH + H(+) [RHEA:22068]
  (2R,3R)-2,3-dihydroxy-3-methylpentanoate + NADP(+) = (S)-2-ethyl-2-hydroxy-3-oxobutanoate + NADPH + H(+) [RHEA:13493]
  Cofactors: Mg(2+)
  Function: Involved in the biosynthesis of branched-chain amino acids (BCAA). Catalyzes an alkyl-migration followed by a ketol-acid reduction of (S)-2-acetolactate (S2AL) to yield (R)-2,3-dihydroxy-isovalerate. In the isomerase reaction, S2AL is rearranged via a Mg-dependent methyl migration to produce 3-hydroxy-3-methyl-2-ketobutyrate (HMKB). In the reductase reaction, this 2-ketoacid undergoes a metal-dependent reduction by NADPH to yield (R)-2,3-dihydroxy-isovalerate.
  Evidence for the pathway: by sequence model
Step 3 of 4: Dihydroxy-acid dehydratase, gene ilvD (BAB1_0096), UniProt Q2YNW9, EC 4.2.1.9
  (2R)-2,3-dihydroxy-3-methylbutanoate => 3-methyl-2-oxobutanoate + H2O [RHEA:24809]
  (2R,3R)-2,3-dihydroxy-3-methylpentanoate => (S)-3-methyl-2-oxopentanoate + H2O [RHEA:27694]
  Cofactors: [2Fe-2S] cluster, Mg(2+)
  Function: Functions in the biosynthesis of branched-chain amino acids. Catalyzes the dehydration of (2R,3R)-2,3-dihydroxy-3-methylpentanoate (2,3-dihydroxy-3-methylvalerate) into 2-oxo-3-methylpentanoate (2-oxo-3-methylvalerate) and of (2R)-2,3-dihydroxy-3-methylbutanoate (2,3-dihydroxyisovalerate) into 2-oxo-3-methylbutanoate (2-oxoisovalerate), the penultimate precursor to L-isoleucine and L-valine, respectively.
  Evidence for the pathway: by sequence model
